# Dispatched RND transporter family
Organism: Homo sapiens
Source: HGNC, mainclass

Members (3):
1. DISP1, DISP2, DISP3